A lipid-related gene of Danio rerio (LIPID MAPS Proteome Database).

Cofactor: Name=Fe cation; Xref=ChEBI:CHEBI:24875; Evidence= ;
Function: May catalyze the formation of 25-hydroxycholesterol from cholesterol.
Similarity: Belongs to the sterol desaturase family.
Subcellular Location: Endoplasmic reticulum membrane ; Multi-pass membrane protein .
GO function: iron ion binding (IEA); monooxygenase activity (IEA)
GO process: fatty acid biosynthetic process (IEA); sterol biosynthetic process (IEA)
GO component: endoplasmic reticulum (IEA); integral component of membrane (IEA)
Domains: Fatty_acid_hydroxylase

The entry described above is ch25hl2, cholesterol 25-hydroxylase like 2 (Danio rerio).